Complex: C3G-Crkl-Shp2 complex
Organism: Rattus norvegicus
Source: CORUM 5.0

Subunits:
Crkl
Ptpn11
c3g